Caption: Bioinformatics workflow designed for the pathway enrichment analysis. Starting from a miRNA panel (A), dysregulated miRNAs (B) are taken into account for obtaining a list of validated miRNA-target pairs (C) from the miRTarBase database. Then, the miRNA-target interactions are arranged as a network (D), and genes that are targeted by at least a significant number of miRNAs (E) are selected for pathway enrichment analysis (F). Finally, enriched pathways are clustered according to their hierarchical relationships (as defined in the Reactome database), and the most representative pathways (G) are given.
Paper: 2,2’4,4’-Tetrabromodiphenyl Ether (PBDE-47) Modulates the Intracellular miRNA Profile, sEV Biogenesis and Their miRNA Cargo Exacerbating the LPS-Induced Pro-Inflammatory Response in THP-1 Macrophages. Valeria Longo, et al. Front Immunol. 2021;12:664534. PMC8138315, F2
Pathway figure: 2,2’4,4’-Tetrabromodiphenyl Ether (PBDE-47) Modulates the Intracellular miRNA Profile, sEV Biogenesis and Their miRNA Cargo Exacerbating the LPS-Induced Pro-Inflammatory Response in THP-1 Macrophages
